Candidate Homo sapiens genes, from OCR of the figure and alias matching: NOS1, NOS2, NOS3

Caption: L-arginine (substrate) is oxidized by nitric oxide synthase (NOS) to form citrulline and NO. Alternatively, L-arginine can be catabolized by arginase to form ornithine or shunted to the methylation pathway to form N-monomethylarginine (MMA), symmetric dimethylarginine (SDMA) and asymmetric dimethylarginine (ADMA). Both MMA and ADMA inhibit NOS. Anthracycline-induced cardiotoxicity occurs through formation of superoxide radical, a potent cause of oxidative stress, which then interacts with a variety of molecules, including NO, to produce toxic peroxynitrites that lead to further nitrosative stress. Reductions in NO can also lead to anthracycline-induced cardiotoxicity by disrupting the beneficial physiologic effects that NO exerts on normal well-functioning endothelium. Doxorubicin also results in calcium overload and myofibrillar disarray, topoisomerase-IIβ inhibition which may further exacerbate oxidative stress via alterations in the transcriptome; and iron-mediated generation of oxidative stress.
Paper: Early Changes in Arginine-Nitric Oxide Metabolites and Subsequent Cardiac Dysfunction In Breast Cancer Patients. Brian S. Finkelman, et al. J Am Coll Cardiol. ;70(2):152-162. PMC5665653, F4
Pathway figure: Early Changes in Arginine-Nitric Oxide Metabolites and Subsequent Cardiac Dysfunction In Breast Cancer Patients
